CadR regulon
Corynebacterium glutamicum ATCC 13032, RegPrecise 3

Biological process: Cadmium resistance
Effector: Cadmium, ion (Cd2+)
Regulator family: ArsR
Regulator locus tag: cg1032
Regulog: CadR - Corynebacteriaceae
Regulator type: Transcription factor
Regulation mode: repressor
Size: 2 genes in 1 operons
Method: comparative genomics reconstruction; positions are relative to the first gene's start codon

Regulated operons:
Operon cadR-cadD
  Sites: TTCAGCAACAGCTGTA at -27 (score 5.3); TTCAGCGCATGCTGAC at -8 (score 5.8)
  cadR (cg1032): Predicted cadmium resistance transcriptional regulator CdrR, ArsR family
  cadD (cg1033): Predicted permease, cadmium resistance protein
